Curated chemical-gene interactions, Comparative Toxicogenomics Database
Organism: Xenopus laevis

The compound results in increased expression of mRNA:
- SCNN1A (PMID 15292045)

The compound results in decreased activity of protein:
- SLC12A6 (PMID 11443066)

Compound: Bumetanide (MeSH D002034)
